1-hexadecanoyl-2-(5Z,8Z,11Z,14Z-eicosatetraenoyl)-sn-glycero-3-phosphate + CTP + H(+) = 1-hexadecanoyl-2-(5Z,8Z,11Z,14Z-eicosatetraenoyl)-sn-glycero-3-cytidine-5'-diphosphate + diphosphate
Rhea reaction RHEA:45652

Participants:
- 1-hexadecanoyl-2-(5Z,8Z,11Z,14Z-eicosatetraenoyl)-sn-glycero-3-phosphate [1-hexadecanoyl-2-(5Z,8Z,11Z,14Z-eicosatetraenoyl)-sn-glycero-3-phosphate(2−)]: CHEBI:72864; formula C39H67O8P, charge -2; SMILES CCCCC/C=C\C/C=C\C/C=C\C/C=C\CCCC(=O)O[C@H](COC(=O)CCCCCCCCCCCCCCC)COP(=O)([O-])[O-]
- CTP [CTP(4−)]: CHEBI:37563; formula C9H12N3O14P3, charge -4; SMILES Nc1ccn([C@@H]2O[C@H](COP(=O)([O-])OP(=O)([O-])OP(=O)([O-])[O-])[C@@H](O)[C@H]2O)c(=O)n1
- H(+) [hydron]: CHEBI:15378; formula H, charge 1; SMILES [H+]
- 1-hexadecanoyl-2-(5Z,8Z,11Z,14Z-eicosatetraenoyl)-sn-glycero-3-cytidine-5'-diphosphate [CDP-1-palmitoyl-2-arachidonoyl-sn-glycerol(2−)]: CHEBI:85350; formula C48H79N3O15P2, charge -2; SMILES CCCCC/C=C\C/C=C\C/C=C\C/C=C\CCCC(=O)O[C@H](COC(=O)CCCCCCCCCCCCCCC)COP(=O)([O-])OP(=O)([O-])OC[C@H]1O[C@@H](n2ccc(N)nc2=O)[C@H](O)[C@@H]1O
- diphosphate [diphosphate(3−)]: CHEBI:33019; formula HO7P2, charge -3; SMILES O=P([O-])([O-])OP(=O)([O-])O
Reaction SMILES (left to right): CCCCC/C=C\C/C=C\C/C=C\C/C=C\CCCC(=O)O[C@H](COC(=O)CCCCCCCCCCCCCCC)COP(=O)([O-])[O-].NC1=NC(=O)N([C@@H]2O[C@H](COP(=O)([O-])OP(=O)([O-])OP(=O)([O-])[O-])[C@@H](O)[C@H]2O)C=C1.[H+]>>CCCCC/C=C\C/C=C\C/C=C\C/C=C\CCCC(=O)O[C@H](COC(=O)CCCCCCCCCCCCCCC)COP(=O)([O-])OP(=O)([O-])OC[C@H]1O[C@@H](N2C=CC(N)=NC2=O)[C@H](O)[C@@H]1O.O=P([O-])([O-])OP(=O)([O-])O
Status: approved, chemically balanced.
Gene Ontology function: GO:0004605 phosphatidate cytidylyltransferase activity
Specific form of: a 1,2-diacyl-sn-glycero-3-phosphate + CTP + H(+) = a CDP-1,2-diacyl-sn-glycerol + diphosphate (RHEA:16229)

Enzymes curated in Swiss-Prot (7 proteins, 4 organisms):
- Homo sapiens (Human): CDS2, Phosphatidate cytidylyltransferase 2 (O95674; physiological direction left-to-right; experimental; PMID:25375833); CDS1, Phosphatidate cytidylyltransferase 1 (Q92903; physiological direction left-to-right; experimental; PMID:25375833)
- Bos taurus (Bovine): CDS2, Phosphatidate cytidylyltransferase 2 (A0JNC1; physiological direction left-to-right; by similarity)
- Mus musculus (Mouse): Cds1, Phosphatidate cytidylyltransferase 1 (P98191; physiological direction left-to-right; by similarity); Cds2, Phosphatidate cytidylyltransferase 2 (Q99L43; physiological direction left-to-right; by similarity)
- Rattus norvegicus (Rat): Cds1, Phosphatidate cytidylyltransferase 1 (O35052; physiological direction left-to-right; by similarity); Cds2, Phosphatidate cytidylyltransferase 2 (Q91XU8; physiological direction left-to-right; by similarity)

Literature: PMID:25375833
